Dengue virus activates/modulates innate and adaptive immune responses

Organism: Homo sapiens
Source: Reactome R-HSA-9920588; GO: symbiont-mediated perturbation of host immune response (GO:0052553)

Part of: Dengue Virus-Host Interactions

Dengue virus nonstructural protein NS1 interacts with several parts of the complement system. In addition, nonstructural proteins, as well as prM and C, bind factors of the host's type I interferon antiviral response (reviewed in Ramirez & Urcuqui-Inchima, 2015; Cumberworth et al. 2017). The overall picture is known from many expression studies. For general reviews about DENV subversion of innate immunity see Kao et al., 2018; Tremblay et al., 2019; Carr et al., 2020; Kraivong et al., 2021; Pan et al., 2022. DENV also employs various strategies to evade the adaptive immune system, including antigenic variation and inhibition of antigen presentation (reviewed in Lee et al., 2022).
PMID: 34202570, 31658677, 28273394, 30564245, 36189361, 31943152, 35154151, 25629430

Steps, following the curated links (steps without a link are placed after those that make their inputs):

1. DENV protease NS2B3 binds STING
Dengue virus NS2B3 protease complex binds and subsequently cleaves the bound mediator of IRF3 activation (MITA, STING), blocking the activation of interferon regulatory factor 3 (IRF3) triggered by viral infection and by foreign DNA and RNA stimulation (Yu et al., 2012; Aguirre et al., 2012; Stabell et al., 2018; Su et al., 2020).
Inputs: MITA (STING1)(1-379) [endoplasmic reticulum membrane] + NS2B3 [cytosol]
Outputs: NS2B3:STING [endoplasmic reticulum membrane]
Where:
  NS2B3 = complex of NS2B (Unknown), K27polyUb-NS3 (Unknown)
  NS2B (Unknown): with (2S,4R)-4-hydroxyproline at 1348, (2S,4R)-4-hydroxyproline at 1376
  K27polyUb-NS3 (Unknown): with ubiquitinylated lysine
  NS2B3:STING = complex of MITA (STING1)(1-379), NS2B3
PMID: 29557779, 22761576, 32576686, 23055924
Follows, from another pathway: NS2B binds NS3 (in Maturation of DENV proteins)
Next: step 2

2. DENV protease NS2B3 cleaves STING
Dengue virus NS2B3 protease complex binds and subsequently cleaves the bound mediator of IRF3 activation (MITA, STING), blocking the activation of interferon regulatory factor 3 (IRF3) triggered by viral infection and by foreign DNA and RNA stimulation (Yu et al., 2012; Aguirre et al., 2012; Stabell et al., 2018; Su et al., 2020).
Inputs: NS2B3:STING [endoplasmic reticulum membrane]
Outputs: NS2B3 [cytosol] + MITA (STING1)(1-95) [cytosol] + MITA (STING1)(96-379) [cytosol]
Catalyst: NS2B3:STING [endoplasmic reticulum membrane], serine-type endopeptidase activity (active unit: NS2B3) (EC 3.4.21.-)
PMID: 29557779, 22761576, 32576686, 23055924
Next: step 1, step 3

3. NS2B3 binds IKBKE
In human cells, the Dengue serotype-2 (DENV-2) NGC-44 strain NS2B:NS3 (NS2B3) protease complex binds the Inhibitor of nuclear factor kappa-B kinase subunit epsilon (IKBKE, IKKepsilon), which results in the inhibition of RLR-induced IRF3 nuclear translocation. A computational model of this interaction suggests that the NS2B3 complex masks the protein kinase domain of IKKepsilon (Angleró-Rodríguez et al., 2014).
Inputs: IKBKE:IKBKE + NS2B3
Outputs: NS2B3:IKBKE
Location: cytosol
Where:
  IKBKE:IKBKE = complex of 2 IKBKE
  NS2B3:IKBKE = complex of IKBKE:IKBKE, NS2B3
PMID: 24173023
Follows, from another pathway: NS2B binds NS3 (in Maturation of DENV proteins)

4. NS4A binds MAVS
Dengue virus nonstructural protein NS4A binds mitochondrial antiviral signaling protein (MAVS), preventing the binding of MAVS to RIG-I, and resulting in the repression of RIG-I-induced IRF3 activation and, consequently, the abrogation of IFN production. This result was obtained from experiments with the Dengue serotype-2 (DENV-2) NG-C strain (He et al., 2016).
Inputs: NS4A (Unknown) [endoplasmic reticulum membrane] + MAVS [mitochondrial outer membrane]
Outputs: NS4A:MAVS [mitochondrial outer membrane]
Where:
  NS4A:MAVS = complex of NS4A (Unknown), MAVS
PMID: 27252539
Follows, from another pathway: NS2B3 cleaves NS4AB (in Maturation of DENV proteins)

5. C binds TRIM25
Caution: This reaction is inferred from experimental data of the same reaction in Zika virus (ZIKV) infection (Airo et al., 2022) and has not been directly validated with Dengue C protein. Conclusions regarding its biological significance in Dengue infection should not be drawn without further experimental evidence.
DENV capsid protein (C) interacts with TRIM25.
Inputs: TRIM25 + C dimer
Outputs: C:TRIM25
Location: cytosol
Where:
  C dimer = complex of 2 C (Unknown)
  C:TRIM25 = complex of TRIM25, C dimer
PMID: 35632712
Follows, from another pathway: NS2B3 cleaves prepro-C at the C-prM junction (in Maturation of DENV proteins)

6. NS1 binds C1QA
DENV-2 secreted NS1 protein can directly bind the complement protein C1q. This interaction is independent of posttranslational modification. It is unknown whether this interaction modulates complement activation. The direct binding was validated using NS1 from DENV-2 strain 16681, following an initial screen that used the NS1 gene from the DENV-2 NG-C strain (Silva et al., 2013).
Inputs: C1QA + NS1:HDL
Outputs: NS1:HDL:C1QA
Location: extracellular region
Where:
  NS1:HDL = complex of spherical HDL, 8 NS1 dimer
  spherical HDL = complex of 160 CHEST, 4 APOA1(25-267), 140 PL, 20 TAGs, 40 CHOL
  CHEST = cholesteryl ester
  PL = phospholipid
  TAGs = triglyceride
  CHOL = cholesterol
  NS1 dimer = complex of 2 N-glycan NS1 (Unknown), 25 NS1 lipoparticle lipid
  N-glycan NS1 (Unknown): with N4-glycosyl-L-asparagine at 905, N4-glycosyl-L-asparagine at 982
  NS1 lipoparticle lipid = any of CHEST, PL, TAGs
  NS1:HDL:C1QA = complex of C1QA, NS1:HDL
PMID: 23516407
Follows, from another pathway: Secreted NS1 binds to HDL (in Maturation of DENV proteins)

7. NS2B binds CGAS
DENV NS2B binds to cyclic GMP-AMP synthase (CGAS, MB21D1), leading to drastic degradation of CGAS, which decreases the activation of STING in the infected cell (Aguirre et al., 2017).
Inputs: cGAS [cytosol] + NS2B (Unknown) [endoplasmic reticulum membrane]
Outputs: NS2B:CGAS [cytosol]
Where:
  NS2B:CGAS = complex of cGAS, NS2B (Unknown)
PMID: 28346446
Follows, from another pathway: Dengue polyprotein cis-auto-cleaves (in Maturation of DENV proteins); NS2B3 cleaves polyprotein (in Maturation of DENV proteins)

8. NS5 binds RBM10
Nuclear DENV NS5 protein binds to RNA-binding protein 10 (RBM10), triggering its proteasome-mediated degradation. RBM10 depletion attenuates expression of interferon and pro-inflammatory cytokines (Pozzi et al., 2020).
Inputs: NS5 (Unknown) + RBM10
Outputs: NS5:RBM10
Location: nucleoplasm
Where:
  NS5 (Unknown): with O-phospho-L-threonine at 2940, L-cysteine glutathione disulfide at 3156, L-cysteine glutathione disulfide at 3271, L-cysteine glutathione disulfide at 3338, sumoylated lysine
  NS5:RBM10 = complex of NS5 (Unknown), RBM10
PMID: 32432721
Follows, from another pathway: NS5 localizes to nucleus (in Maturation of DENV proteins)

9. NS1 binds C4BP
Secreted NS1 binds to the C4b (C4beta, aka the beta chain of C4A or C4B)-binding protein complex C4BP. This complex inhibits the classical and lectin pathways by recruiting C4BP to inactivate C4b in solution and on cell surfaces (Avirutnan et al., 2011).
Inputs: C4b-binding protein + NS1 hexamer lipoparticle
Outputs: NS1:C4BP
Location: plasma membrane
Where:
  C4b-binding protein = complex of C4BPB, 7 C4BPA
  NS1 hexamer lipoparticle = complex of 3 NS1 dimer
  NS1:C4BP = complex of C4b-binding protein, NS1 hexamer lipoparticle
PMID: 21642539
Follows, from another pathway: Secreted NS1 binds to other cell (in Dengue Virus-Host Interactions)

10. NS1 binds MBL
Secreted DENV NS1 binds to mannose-binding lectin (MBL), protecting DENV from MBL-mediated neutralization. This suggests a mechanism of viral immune evasion at the very earliest phase of infection (Thiemecca et al., 2016).
Inputs: MBL2 dodecamer + NS1:HDL
Outputs: NS1:HDL:MBL
Location: extracellular region
Where:
  MBL2 dodecamer = complex of 4 MBL2 trimer
  MBL2 trimer = complex of 3 MBL2
  NS1:HDL:MBL = complex of MBL2 dodecamer, NS1:HDL
PMID: 27798151
Follows, from another pathway: Secreted NS1 binds to HDL (in Maturation of DENV proteins)

11. Dengue virion binds CLEC5A
On monocytes and macrophages, Dengue virions (serotypes 1-4) bind to C-type lectin domain family 5 member A (CLEC5A) (Watson et al., 2011), triggering DAP12 phosphorylation upon infection with DENV-2 strain PL046 (Chen et al., 2008; Lo et al., 2016). CLEC5A acts as a signalling receptor for proinflammatory cytokine release (demonstrated with DENV-2 strain PL046), and its inhibition reduces Dengue hemorrhagic fever (DHF) symptoms in mice infected with the mouse-adapted DENV-2 strain New Guinea C-N (Chen et al., 2008). CLEC5A is genetically associated with dengue severity outcome (Xavier-Carvalho et al., 2017). CLEC2 and CLEC5A are also involved in the formation of neutrophil extracellular traps (NETs). For a review about CLEC5A as a virus receptor see Sung & Hsieh, 2019; Sung et al., 2020.
Inputs: Dengue capsid:nxPS:90xE:M:M:E [extracellular region] + CLEC5A dimer [plasma membrane]
Outputs: DENV-2 virion:CLEC5A [plasma membrane]
Where:
  Dengue capsid:nxPS:90xE:M:M:E = complex of PE, Dengue viral capsid, PS, 90 E:M:M:E
  PE = phosphatidylethanolamine zwitterion
  Dengue viral capsid = complex of 60 C dimer, DENV m7G(5')pppmA-(+)-RNA (DENCMEMSB)
  DENV m7G(5')pppmA-(+)-RNA (DENCMEMSB): with 5'-end (N7-methyl 5'-triphospho-guanosine)-(2'-O-methyl-adenosine)(2−) residue at 1
  PS = 3-sn-phosphatidyl-L-serine
  E:M:M:E = complex of 2 E:M
  E:M = complex of M (Unknown), N-glycan myristoyl-E (Unknown)
  N-glycan myristoyl-E (Unknown): with N4-glycosyl-L-asparagine at 347, N4-glycosyl-L-asparagine at 433, N-myristoylglycine
  CLEC5A dimer = complex of 2 CLEC5A
  DENV-2 virion:CLEC5A = complex of Dengue capsid:nxPS:90xE:M:M:E, CLEC5A dimer
PMID: 28764923, 31867016, 18496526, 27832191, 32152943, 21566123

12. NS5 binds UBR4
Dengue virus (DENV) NS5 binds to the host protein UBR4, a predicted E3 ubiquitin-protein ligase. Morrison et al. 2013 show that NS5 serves as a bridge molecule between STAT2 and UBR4 and that UBR4 promotes DENV-mediated STAT2 degradation, a mechanism observed for all four DENV serotypes. This enhances the replication of DENV in an IFN-I-dependent manner in experiments using human and primate cells.
Inputs: NS5 (Unknown) [endoplasmic reticulum membrane] + UBR4 [cytosol]
Outputs: NS5:UBR4 [endoplasmic reticulum membrane]
Where:
  NS5:UBR4 = complex of NS5 (Unknown), UBR4
PMID: 23555265
Follows, from another pathway: NS5 is exported from nucleus (in Maturation of DENV proteins)

13. prM binds IFIH1
Dengue virus serotype 2 (DENV2) prM protein binds to melanoma differentiation–associated protein 5 (MDA5, IFIH1) and suppresses MDA5-induced type I interferon production (Sui et al., 2023).
Inputs: N4GlycoAsn-prM (Unknown) [endoplasmic reticulum-Golgi intermediate compartment membrane] + IFIH1 [cytosol]
Outputs: prM:IFIH1 [endoplasmic reticulum-Golgi intermediate compartment membrane]
Where:
  N4GlycoAsn-prM (Unknown): with N4-glycosyl-L-asparagine at 121, N4-glycosyl-L-asparagine at 145, N4-glycosyl-L-asparagine at 166, N4-glycosyl-L-asparagine at 183
  prM:IFIH1 = complex of N4GlycoAsn-prM (Unknown), IFIH1
PMID: 36639652
Follows, from another pathway: pre-M is N-glycosylated (in Maturation of DENV proteins)

14. NS1 binds CLU
Extracellular NS1 from the Dengue serotype-2 (DENV-2) NG-C strain binds to human clusterin (CLU), a protein that naturally inhibits the formation of the terminal complement complex (TCC). Based on this interaction, the authors hypothesize that NS1 may contribute to plasma leakage in Dengue hemorrhagic fever (DHF) by interfering with the inhibitory function of CLU (Kurosu et al., 2007).
Inputs: CLU + NS1:HDL
Outputs: NS1:HDL:CLU
Location: extracellular region
Where:
  CLU = complex of CLU(228-449), CLU(23-227)
  NS1:HDL:CLU = complex of CLU, NS1:HDL
PMID: 17825259
Follows, from another pathway: Secreted NS1 binds to HDL (in Maturation of DENV proteins)

15. NS5 binds PAF1C
Nuclear DENV NS5 interacts with Polymerase associated factor 1 complex (PAF1C), inhibiting the expression of STAT2-independent immune response genes (Shah et al., 2018; Petit et al., 2021).
Inputs: NS5 (Unknown) + PAF1C
Outputs: NS5:PAF1C
Location: nucleoplasm
Where:
  PAF1C = complex of PAF1, RTF1, CDC73, CTR9, WDR61 (SKIC8), LEO1
  NS5:PAF1C = complex of NS5 (Unknown), PAF1C
PMID: 34797876, 30550790
Follows, from another pathway: NS5 localizes to nucleus (in Maturation of DENV proteins)

16. NS1 binds C4A/B and C1S
Secreted DENV NS1 binds complement subcomponents C1S and C4 (either C4A or C4B) in a complex, thus reducing the amount of native C4 available for complement activation through C4beta (the beta chain of C4A or C4B) deposition and C3 convertase (C4b2a) activity. The complex also cleaves C4 to C4beta in the fluid phase, which reduces the amount of native C4 available to participate in complement activation. This results in reduced C4beta deposition on cell surfaces and decreased C3 convertase (C4b2a) activity. These mechanisms were demonstrated in experiments using human complement proteins and DENV NS1 from non-human cells, including hamster cell lines (BHK, CHO) and sheep erythrocytes (Avirutnan et al., 2010).
Inputs: NS1:HDL + C1S(16-688) + Complement Factor 4
Outputs: NS1:HDL:C4:C1S
Location: extracellular region
Where:
  Complement Factor 4 = any of Complement factor 4A, Complement factor 4B
  Complement factor 4A = complex of C4A beta, S-(L-isoglutamyl)-L-cysteine-C4A(680-1446), C4A gamma
  S-(L-isoglutamyl)-L-cysteine-C4A(680-1446): with S-(L-isoglutamyl)-L-cysteine at 1010
  Complement factor 4B = complex of C4B alpha, C4B(1454-1744), C4B beta
  C4B alpha: with S-(L-isoglutamyl)-L-cysteine at 1010
  NS1:HDL:C4:C1S = complex of NS1:HDL, C1S(16-688), Complement Factor 4
PMID: 20308361
Follows, from another pathway: Secreted NS1 binds to HDL (in Maturation of DENV proteins)

17. DENV sfRNA binds TRIM25
Subgenomic flavivirus RNA (sfRNA) of Dengue virus serotype 2 (DENV-2) strains interacts with E3 ubiquitin/ISG15 ligase TRIM25. High epidemic DENV sfRNAs showed a higher affinity for complex formation with TRIM25, effectively inhibiting the interferon (IFN) response of the host's innate immune system (Manokaran et al., 2015; reviewed in Liu et al., 2023).
Inputs: TRIM25 + DENV sfRNA
Outputs: DENV sfRNA:TRIM25
Location: cytosol
Where:
  DENV sfRNA:TRIM25 = complex of TRIM25, DENV sfRNA
PMID: 26138103, 38140548
Follows, from another pathway: XRN1 incompletely hydrolyzes DENV decapped mRNA (in Dengue Virus Genome Translation and Replication)

18. NS5 binds STAT2
Experiments with the Dengue serotype-2 (DENV-2) NG-C strain showed that NS5 binds signal transducer and activator of transcription 2 (STAT2) and inhibits its phosphorylation (Mazzon et al., 2009). Later studies with Zika virus and DENV-2 TSV01 strain revealed that NS5 binding also prevents the association of STAT2 with interferon regulatory factor 9 (IRF9) (Wang et al., 2020).
Inputs: STAT2 [cytosol] + NS5 (Unknown) [endoplasmic reticulum membrane]
Outputs: NS5:STAT2 [endoplasmic reticulum membrane]
Where:
  NS5:STAT2 = complex of STAT2, NS5 (Unknown)
PMID: 19754307, 32778820
Follows, from another pathway: NS5 is exported from nucleus (in Maturation of DENV proteins)

19. C binds DDX3X
DENV capsid (C) protein interacts with ATP-dependent RNA helicase DDX3X. Silencing DDX3X expression led to increased DENV titers. This suggests an apparent antiviral function of DDX3X. The result was obtained from experiments with the Dengue serotype-2 (DENV-2) P23085 strain (Kumar et al., 2018).
Inputs: DDX3X + C dimer
Outputs: C:DDX3X
Location: nucleoplasm
Where:
  C:DDX3X = complex of DDX3X, C dimer
PMID: 29387631
Follows, from another pathway: C dimer localizes to nucleus (in Maturation of DENV proteins)

20. C binds EXOC1
DENV C protein binds Exocyst complex component 1 (EXOC1, SEC3, hSc3p), inhibiting its antiviral activity by accelerating its proteasomal degradation. This result was obtained from experiments with the Dengue serotype-2 (DENV-2) NG-C strain (Bhuvanakantham & Ng, 2013).
Inputs: EXOC1 + C dimer
Outputs: C:EXOC1
Location: cytosol
Where:
  C:EXOC1 = complex of EXOC1, C dimer
PMID: 23522008
Follows, from another pathway: NS2B3 cleaves prepro-C at the C-prM junction (in Maturation of DENV proteins)

21. NS1 binds VTN
Secreted NS1 binds to vitronectin (VTN), inhibiting membrane attack complex (MAC) formation and preventing the completion of the C5b9 lytic pore (Conde et al., 2016).
Inputs: NS1:HDL + VTN
Outputs: NS1:HDL:VTN
Location: extracellular region
Where:
  NS1:HDL:VTN = complex of NS1:HDL, VTN
PMID: 27512066
Follows, from another pathway: Secreted NS1 binds to HDL (in Maturation of DENV proteins)

22. NS5 binds HSP90
DENV NS5 (possibly in conjunction with other NS proteins) interacts with host HSP90, leading to inappropriate chaperoning of JAK proteins, loss of their activity, protein kinase instability, and subsequent degradation via the proteasome. This result was obtained from experiments with the Dengue serotype-2 (DENV-2) NG-C strain (Carpp et al., 2014; Roby et al., 2020).
Inputs: HSP90 dimer [cytosol] + NS5 (Unknown) [endoplasmic reticulum membrane]
Outputs: NS5:HSP90 [endoplasmic reticulum membrane]
Where:
  HSP90 dimer = complex of 2 HSP90AA1,HSP90AB1
  HSP90AA1,HSP90AB1 = any of HSP90AA1(2-732), HSP90AB1(2-724)
  NS5:HSP90 = complex of HSP90 dimer, NS5 (Unknown)
PMID: 32272626, 24855065
Follows, from another pathway: NS5 is exported from nucleus (in Maturation of DENV proteins)

23. NS5 binds PML-3/4
Nuclear DENV NS5 protein binds to Promyelocytic Leukemia Protein (PML) isoforms 3 and 4 which leads to disassembly of nuclear bodies (PML-NBs). This suggests that the interaction may contribute to DENV's suppression of the host antiviral response. The result was obtained from experiments with the Dengue serotype-2 (DENV-2) NG-C strain (Giovannoni et al., 2019).
Inputs: NS5 (Unknown) + PML-3/4
Outputs: NS5:PML-3/4
Location: nucleoplasm
Where:
  PML-3/4 = any of PML isoform 3, PML isoform 4
  NS5:PML-3/4 = complex of NS5 (Unknown), PML-3/4
PMID: 31456950
Follows, from another pathway: NS5 localizes to nucleus (in Maturation of DENV proteins)

Participating genes (31): APOA1, C1QA, C1S, C4A, C4B, C4BPA, C4BPB, CDC73, CGAS, CLEC5A, CLU, CTR9, DDX3X, EXOC1, HSP90AA1, HSP90AB1, IFIH1, IKBKE, LEO1, MAVS, MBL2, PAF1, PML, RBM10, RTF1, SKIC8, STAT2, STING1, TRIM25, UBR4, VTN
Dengue virus 2 Thailand/16681/84 genes: Unknown
dengue virus type 2 genes: DENCMEMSB